Organism: Escherichia coli K-12 MG1655
General function: transcription, DNA-templated
Specific function: Negatively regulates its own expression and that of the subsequent genes in the proximal part of the division and cell wall (dcw) gene cluster. Acts by binding directly to DNA. May also regulate the expression of genes outside the dcw cluster.

Gene Ontology:
Function: cytoplasm; DNA binding; nucleoid; sequence-specific DNA binding transcription factor activity; transcription, DNA-templated

Protein: Transcriptional regulator MraZ (mraZ, b0081, UniProt P22186)